NNT (Homo sapiens): relations recorded in HumanCyc
These relations were computed from reaction records, so a cited paper may support only one of the underlying steps.

NNT catalyses a step that follows the step catalysed by NAXD [PMID 1067423, 2005110, 8616157, 10673423, 21994945, 31462775 and 1 more]; NMNAT1 [PMID 1067423, 11027696]; NMNAT2 [PMID 1067423, 12359228]; NMNAT3 [PMID 1067423, 17402747]; NOCT [PMID 1067423, 10673423, 31147539].
NNT catalyses a step that precedes the step catalysed by BST1 [PMID 10673423]; CD38 [PMID 8253715, 10673423]; CYBB [PMID 10673423]; DUOX1 [PMID 10673423]; DUOX2 [PMID 10673423]; ENPP1 [PMID 1067423]; ENPP3 [PMID 1067423]; GAPDH [PMID 1067423]; NOCT [PMID 1067423, 10673423, 31147539]; NOX1 [PMID 10673423]; NOX3 [PMID 10673423]; NOX4 [PMID 10673423]; NOX5 [PMID 10673423].
NNT controls consumption of NAD(1-) [PMID 1067423, 2005110, 8616157, 10673423, 31462775, 34155914]; NADPH(4-) [PMID 1067423, 2005110, 8616157, 10673423, 31462775, 34155914].
NNT controls production of NADH(2-) [PMID 1067423, 2005110, 8616157, 10673423, 31462775, 34155914]; NADP(3-) [PMID 1067423, 2005110, 8616157, 10673423, 31462775, 34155914].